BIM 23120
Homo sapiens, Comparative Toxicogenomics Database, MeSH C519495

Interactions in context:
- [BIM 23120 results in increased activity of SSTR2 protein] which results in increased activity of CASP3 protein (PMID 16954443)
- [BIM 23120 results in increased activity of SSTR2 protein] which results in decreased expression of CCND1 protein (PMID 16954443)
- [BIM 23120 results in increased activity of SSTR2 protein] which results in increased expression of CDKN1B protein (PMID 16954443)
- [BIM 23120 results in increased activity of SSTR2 protein] which results in increased expression of KRT18 protein modified form (PMID 16954443)

Effects on cell and tissue processes:
- [BIM 23120 results in increased activity of SSTR2 protein] which results in increased apoptotic process, in Somatotrophs, Tumor Cells, Cultured (PMID 16954443)
- Vanadates inhibits the reaction [[BIM 23120 results in increased activity of SSTR2 protein] which results in increased apoptotic process], in Somatotrophs, Tumor Cells, Cultured (PMID 16954443)
- [BIM 23120 results in increased activity of SSTR2 protein] which results in decreased cell population proliferation, in Somatotrophs, Tumor Cells, Cultured (PMID 16954443)
